# hsa-miR-573

Organism: Homo sapiens
Source: DIANA-TarBase

Experimentally supported targets (140):
- SERINC3 (serine incorporator 3)
- MRFAP1 (Morf4 family associated protein 1)
- KPNB1 (karyopherin subunit beta 1)
- CTNNA1 (catenin alpha 1)
- NSMAF (neutral sphingomyelinase activation associated factor)
- NAV2 (neuron navigator 2)
- ZFP36 (ZFP36 zinc finger CCCH-type)
- CBFA2T2 (CBFA2/RUNX1 partner transcriptional co-repressor 2)
- ADAM9 (ADAM metallopeptidase domain 9)
- TRAF3IP2 (TRAF3 interacting protein 2)
- RPL15 (ribosomal protein L15)
- EXOC5 (exocyst complex component 5)
- RACK1 (receptor for activated C kinase 1)
- AMOTL2 (angiomotin like 2)
- MCM3 (minichromosome maintenance complex component 3)
- LNX2 (ligand of numb-protein X 2)
- PSD3 (pleckstrin and Sec7 domain containing 3)
- NCOA2 (nuclear receptor coactivator 2)
- GLUD1 (glutamate dehydrogenase 1)
- HUWE1 (HECT, UBA and WWE domain containing E3 ubiquitin protein ligase 1)
- ITGB8 (integrin subunit beta 8)
- LGALS3 (galectin 3)
- PDE4DIP (phosphodiesterase 4D interacting protein)
- NAA50 (N-alpha-acetyltransferase 50, NatE catalytic subunit)
- DDX1 (DEAD-box helicase 1)
- KPNA1 (karyopherin subunit alpha 1)
- PPP1R3B (protein phosphatase 1 regulatory subunit 3B)
- DNMT1 (DNA methyltransferase 1)
- VASH2 (vasohibin 2)
- BPNT1 (3'(2'), 5'-bisphosphate nucleotidase 1)
- FNDC3B (fibronectin type III domain containing 3B)
- KLF10 (KLF transcription factor 10)
- CD47 (CD47 molecule)
- WNT5A (Wnt family member 5A)
- ANKRD10 (ankyrin repeat domain 10)
- TFRC (transferrin receptor)
- VCPIP1 (valosin containing protein interacting protein 1)
- VAT1 (vesicle amine transport 1)
- GFPT1 (glutamine--fructose-6-phosphate transaminase 1)
- CAPN2 (calpain 2)
- PHLDA2 (pleckstrin homology like domain family A member 2)
- HSPA5 (heat shock protein family A (Hsp70) member 5)
- IRF4 (interferon regulatory factor 4)
- IL6ST (interleukin 6 cytokine family signal transducer)
- TET2 (tet methylcytosine dioxygenase 2)
- ADCY6 (adenylate cyclase 6)
- ADD1 (adducin 1)
- NT5E (5'-nucleotidase ecto)
- AFTPH (aftiphilin)
- MALSU1 (mitochondrial assembly of ribosomal large subunit 1)
- LIN7A (lin-7 cell polarity scaffold A)
- ZUP1 (zinc finger containing ubiquitin peptidase 1)
- NAMPT (nicotinamide phosphoribosyltransferase)
- SERPINE1 (serpin family E member 1)
- ARPC2 (actin related protein 2/3 complex subunit 2)
- SLC30A5 (solute carrier family 30 member 5)
- SCO1 (synthesis of cytochrome C oxidase 1)
- FSTL1 (follistatin like 1)
- TTLL12 (tubulin tyrosine ligase like 12)
- ESCO2 (establishment of sister chromatid cohesion N-acetyltransferase 2)
- CDKN1B (cyclin dependent kinase inhibitor 1B)
- NHLRC2 (NHL repeat containing 2)
- TPT1 (tumor protein, translationally-controlled 1)
- AHR (aryl hydrocarbon receptor)
- ZNF677 (zinc finger protein 677)
- EEF2 (eukaryotic translation elongation factor 2)
- XPO7 (exportin 7)
- HELB (DNA helicase B)
- UBE2K (ubiquitin conjugating enzyme E2 K)
- AKIRIN2 (akirin 2)
- TEAD1 (TEA domain transcription factor 1)
- CEBPB (CCAAT enhancer binding protein beta)
- WDFY1 (WD repeat and FYVE domain containing 1)
- DST (dystonin)
- MACF1 (microtubule actin crosslinking factor 1)
- ANKRD16 (ankyrin repeat domain 16)
- APH1A (aph-1A gamma-secretase subunit)
- RBMS1 (RNA binding motif single stranded interacting protein 1)
- ENPP4 (ectonucleotide pyrophosphatase/phosphodiesterase 4)
- ARRDC4 (arrestin domain containing 4)
- VPS54 (VPS54 subunit of GARP complex)
- ATPAF1 (ATP synthase mitochondrial F1 complex assembly factor 1)
- RAI14 (retinoic acid induced 14)
- DCPS (decapping enzyme, scavenger)
- GLI3 (GLI family zinc finger 3)
- SEC24A (SEC24 homolog A, COPII component)
- FNBP1 (formin binding protein 1)
- WBP11 (WW domain binding protein 11)
- FNDC3A (fibronectin type III domain containing 3A)
- TNFAIP3 (TNF alpha induced protein 3)
- ZFC3H1 (zinc finger C3H1-type containing)
- WSB1 (WD repeat and SOCS box containing 1)
- HLA-DPA1 (major histocompatibility complex, class II, DP alpha 1)
- DDX17 (DEAD-box helicase 17)
- CUL3 (cullin 3)
- NSD3 (nuclear receptor binding SET domain protein 3)
- KMT2A (lysine methyltransferase 2A)
- AMPD3 (adenosine monophosphate deaminase 3)
- WBP2 (WW domain binding protein 2)
- ERGIC2 (ERGIC and golgi 2)
- CASP4 (caspase 4)
- CEBPD (CCAAT enhancer binding protein delta)
- EGR1 (early growth response 1)
- PGD (phosphogluconate dehydrogenase)
- INTS4 (integrator complex subunit 4)
- EIF6 (eukaryotic translation initiation factor 6)
- HNRNPC (heterogeneous nuclear ribonucleoprotein C)
- SLC31A1 (solute carrier family 31 member 1)
- UBE2R2 (ubiquitin conjugating enzyme E2 R2)
- ASXL1 (ASXL transcriptional regulator 1)
- TNPO1 (transportin 1)
- CD46 (CD46 molecule)
- KLF13 (KLF transcription factor 13)
- BST2 (bone marrow stromal cell antigen 2)
- PRDX1 (peroxiredoxin 1)
- ASB1 (ankyrin repeat and SOCS box containing 1)
- PTPRJ (protein tyrosine phosphatase receptor type J)
- SMC4 (structural maintenance of chromosomes 4)
- WNK1 (WNK lysine deficient protein kinase 1)
- CDC23 (cell division cycle 23)
- ZC3H12C (zinc finger CCCH-type containing 12C)
- ASF1A (anti-silencing function 1A histone chaperone)
- SMARCA5 (SNF2 related chromatin remodeling ATPase 5)
- NGDN (neuroguidin)
- GREB1L (GREB1 like retinoic acid receptor coactivator)
- PTOV1 (PTOV1 extended AT-hook containing adaptor protein)
- IFIT3 (interferon induced protein with tetratricopeptide repeats 3)
- ARL5B (ARF like GTPase 5B)
- EDARADD (EDAR associated via death domain)
- PRKCA (protein kinase C alpha)
- POLR2A (RNA polymerase II subunit A)
- FNIP1 (folliculin interacting protein 1)
- ZNF148 (zinc finger protein 148)
- BLTP1 (bridge-like lipid transfer protein family member 1)
- SON (SON DNA and RNA binding protein)
- ZNF816 (zinc finger protein 816)
- COPB1 (coat protein complex I subunit beta 1)
- ZBTB34 (zinc finger and BTB domain containing 34)
- SMURF2 (SMAD specific E3 ubiquitin protein ligase 2)
- SLC25A28 (solute carrier family 25 member 28)
